Metabolic Adaption of Ethanol-Tolerant Clostridium thermocellum
Metabolic Adaption of Ethanol-Tolerant Clostridium thermocellum . Xinshu Zhu, et al. PLoS One. 2013;8(7):e70631. PMC3728321, F2

Significantly changed intramolecular polar metabolites in C. thermocellum wild-type strain (WT) and ethanol-tolerant strain without additional ethanol (ET0) and with 3% ethanol (ET3) were mapped on the existing metabolic pathways. The red and green symbols indicate significantly increased and decreased metabolites, respectively. Metabolites: G1P, glucose 1-phosphate; G6P, glucose 6-phosphate; F6P, fructose 6-phosphate; G3P, glyceraldehyde 3-phosphate; E4P, erythrose 4-phosphate; R5P, ribose 5-phosphate; PEP, phosphoenolpyruvate; OAA, oxaloacetic acid; α-KG, α-ketoglutaric acid; Glu, glutamic acid; Gln, glutamine; Arg, arginine; Citru, citrulline; Orn, ornithine; Put, putrescine; Nors, norspermidine; FA, fatty acid. Enzymes: ACK, acetate kinase; ALDH/ADH, acetaldehyde dehydrogenase/alcohol dehydrogenase; CDPase, cellodextrin phosphorylase; CBPase, cellobiose phosphorylase; HK, hexokinase; PGM, phosphoglucomutase; LDH, lactate dehydrogenase; MDH, malate dehydrogenase; PTA, phosphotransacetylase; PFL, pyruvate:formate lyase; PFO, pyruvate:ferredoxin oxidoreductase; Fd H2ase, ferredoxin hydrogenase; NAD(P)H H2ase, NAD(P)H hydrogenase.
